# hsa-miR-3681-5p

Organism: Homo sapiens
Source: miRTarBase
Content: experimentally tested microRNA to target interactions; genes are those of the organism named

Weak evidence from HITS-CLIP, PMID 19536157 (3):
- GRAP2 (GRB2 related adaptor protein 2)
- BLVRA (biliverdin reductase A)
- SCOC (short coiled-coil protein)

Weak evidence from HITS-CLIP, PMID 23313552 (5):
PNMA2 WDR83OS PJVK RPP25 JARID2

Weak evidence from HITS-CLIP, PMID 23824327 (2):
SLC25A34 ZNF621

Weak evidence from PAR-CLIP, PMID 20371350 (7):
CEP97 HIPK1 LRRC1 ZXDA ZNF557 ZCCHC14 IFT140

Weak evidence from PAR-CLIP, PMID 21572407 (4):
- DDAH1 (dimethylarginine dimethylaminohydrolase 1)
- PHAF1 (phagophore assembly factor 1)
- TBC1D8 (TBC1 domain family member 8)
- TRIM2 (tripartite motif containing 2)

Weak evidence from PAR-CLIP, PMID 22012620 (4):
- SOD2 (superoxide dismutase 2)
- HPSE (heparanase)
- TMEM135 (transmembrane protein 135)
- GFPT2 (glutamine--fructose-6-phosphate transaminase 2)

Weak evidence from PAR-CLIP, PMID 22100165 (4):
AGAP1, CRYZ, GAGE1, PCDHA6

Weak evidence from PAR-CLIP, PMID 23446348 (9):
- ATXN1 (ataxin 1)
- C3orf62 (chromosome 3 open reading frame 62)
- FARSB (phenylalanyl-tRNA synthetase subunit beta)
- MYPN (myopalladin)
- NAGK (N-acetylglucosamine kinase)
- PCBP2 (poly(rC) binding protein 2)
- SYNPO2L (synaptopodin 2 like)
- TIMELESS (timeless circadian regulator)
- ZCCHC3 (zinc finger CCHC-type containing 3)

Weak evidence from PAR-CLIP, PMID 23592263 (13):
ATP6V1F, FSTL4, KDM5B, STYX, WNT7B, CCNF, USP36, ZNF507, MALT1, ASXL1, SIX4, PACSIN2, TWF1

Weak evidence from PAR-CLIP, PMID 24398324 (1):
- FZD6 (frizzled class receptor 6)

Weak evidence from PAR-CLIP, PMID 26701625 (5):
- ELK4 (ETS transcription factor ELK4)
- RAB10 (RAB10, member RAS oncogene family)
- ZNF471 (zinc finger protein 471)
- FOXP4 (forkhead box P4)
- FRYL (FRY like transcription coactivator)

Weak evidence from PAR-CLIP, PMID 27292025 (4):
- GMNN (geminin DNA replication inhibitor)
- KPNA4 (karyopherin subunit alpha 4)
- NXPH3 (neurexophilin 3)
- PRECSIT (p53 regulated carcinoma associated Stat3 activating long intergenic non-protein coding transcript)
